# FRAT1
Organism: Homo sapiens
Identifier: Q92837
Protein name: Proto-oncogene FRAT1

Regulation collected from pathway and interaction resources:
GSK3B (Glycogen synthase kinase-3 beta) inhibits FRAT1 [HINT, HPRD, IntAct, KEGG, Lit-BM-17, NetPath, PhosphoPoint, PhosphoSite, SIGNOR, SPIKE, iPTMnet; PMID 11738041, 21764580, 22310227, 26496610, 29057057, 29568061, 12095675, 23455922, 23602568, 10428961, 16982607]
DVL3 (Segment polarity protein dishevelled homolog DVL-3) activates FRAT1 [SIGNOR, SPIKE, SignaLink3, Wang; PMID 12556519, 10428961, 23331499, 9635432]
PRKACA (cAMP-dependent protein kinase catalytic subunit alpha) inhibits FRAT1 [PhosphoSite, SIGNOR, iPTMnet; PMID 16982607]
PRKCA (Protein kinase C alpha type) acts on FRAT1 [PhosphoSite, iPTMnet; PMID 16982607]
Signalling regulators without a cited paper, each activates FRAT1: CSNK1E [Wang]
hsa-miR-34a* targets the mRNA of FRAT1 [miRTarBase; PMID 28340489]
hsa-miR-3648 targets the mRNA of FRAT1 [miRTarBase; PMID 36153370]
hsa-miR-409-3p targets the mRNA of FRAT1 [miRTarBase; PMID 27037061]
Phosphorylation at Ser188 by GSK3B [PhosphoSite, SIGNOR; PMID 16982607]; PRKACA [PhosphoSite, SIGNOR; PMID 16982607]; PRKCA [PhosphoSite]
Binding partners, no direction known: DVL1 [HPRD, KEGG, NetPath, SPIKE, Wang; PMID 10428961, 1042896, 15681612]; LRP5 [ACSN, NetPath; PMID 10428961, 8666229, 15699046]

Intercellular roles and location: intracellular
NetPath pathways: Wnt
SignaLink pathways: WNT